# bZIP transcription factor complex, ATF7-JUN
Organism: Homo sapiens
Complex Portal accession: CPX-6786
Assembly: Heterodimer

Transcription factor complex which binds to a specific DNA consensus sequence to regulate transcription. The DNA recognition sequence depends on the composition of the bZIP dimer with the complex either binding to the preferred region of one of the partners or to a novel bZIP cognate site.

Properties: Dimerization is mediated by the basic leucine-zipper (bZIP) 60-80 amino acid domain, consisting of a highly conserved DNA binding basic region and a more diversified leucine zipper dimerization region. The latter domain adopts an alpha helical structure where leucine, or leucine-like, side chains line up on the same side of the helix and interact with the alpha helix of the leucine zipper of the other family member to enable dimer formation. DNA binding specificity appears to be linked to low-affinity binding sites which guide transcription factors to their cognate target sites.

Gene Ontology: DNA-binding transcription factor activity, RNA polymerase II-specific (GO:0000981); regulation of transcription by RNA polymerase II (GO:0006357); RNA polymerase II transcription regulatory region sequence-specific DNA binding (GO:0000977); RNA polymerase II transcription regulator complex (GO:0090575); nucleus (GO:0005634)

Components:
JUN (Transcription factor Jun, UniProt P05412), 1 copy
ATF7 (Cyclic AMP-dependent transcription factor ATF-7, UniProt P17544), 1 copy

Evidence: physical interaction evidence used in manual assertion (ECO:0000353); intact:EBI-10891808
References: PMID 28186491, PMID 23661758, PMID 20102225